# Sort1
Organism: Mus musculus
Protein name: Sortilin

Ligands in cell-cell communication lists:
1. Bdnf (Neurotrophic factor BDNF precursor form): listed by Baccin 2020, Cain 2020, CellChatDB v2, CellTalkDB, LIANA mouse consensus, NicheNet v1, OmniPath ligrecextra, Skelly 2018, Yuzwa 2016; NT signalling; secreted signaling; predicted; GrowthFactor; secreted ligand; curators' verdict: not expressed; PMID 22465479, 15987945, 19122660, 20159974
2. Ngf (Beta-nerve growth factor): listed by Baccin 2020, Cain 2020, CellTalkDB, LIANA mouse consensus, NicheNet v1, OmniPath ligrecextra, Skelly 2018, Yuzwa 2016; GrowthFactor; secreted ligand; curators' verdict: incorrect; PMID 14985763, 19122660, 20159974
3. Nts (Neurotensin/neuromedin N): listed by Baccin 2020, Cain 2020, CellChatDB v2, CellTalkDB, LIANA mouse consensus, NicheNet v1, OmniPath ligrecextra, Skelly 2018; NTS signalling; secreted signaling; predicted; secreted ligand; curators' verdict: not expressed; PMID 34038712, 19929816, 24985322, 16087676, 9756851, 14985763, 21261755, 19122660, 24128306
4. Lrpap1 (Alpha-2-macroglobulin receptor-associated protein): listed by Cain 2020, LIANA mouse consensus, NicheNet v1, OmniPath ligrecextra, Skelly 2018; predicted; PMID 19122660, 9013611, 20584990, 10085125, 18687776, 9927419
5. Grn (Progranulin): listed by CellChatDB v2, CellTalkDB, LIANA mouse consensus, NicheNet v1; GRN signalling; secreted signaling; predicted; PMID 29555433, 24163244
6. Psap (Prosaposin): listed by LIANA mouse consensus, NicheNet v1, OmniPath ligrecextra, Skelly 2018; predicted; PMID 32196115
7. Pcsk9 (Proprotein convertase subtilisin/kexin type 9): listed by CellTalkDB, LIANA mouse consensus; PMID 24506872
8. Copa (Coatomer subunit alpha): listed by NicheNet v1; predicted
9. Icam5 (Intercellular adhesion molecule 5): listed by NicheNet v1; predicted
10. Mtch1 (Mitochondrial carrier homolog 1): listed by Cain 2020
11. Ret (Proto-oncogene tyrosine-protein kinase receptor Ret): listed by NicheNet v1; predicted
12. Yars: listed by NicheNet v1; predicted